Curated chemical-gene interactions, Comparative Toxicogenomics Database (part 15 of 24)
Organism: Homo sapiens

- [NOG protein co-treated with the compound co-treated with dorsomorphin co-treated with 4-(5-benzo(1,3)dioxol-5-yl-4-pyridin-2-yl-1H-imidazol-2-yl)benzamide] results in decreased expression of NRXN1 mRNA (PMID 27188386)
- [NOG protein co-treated with the compound co-treated with dorsomorphin co-treated with 4-(5-benzo(1,3)dioxol-5-yl-4-pyridin-2-yl-1H-imidazol-2-yl)benzamide] results in decreased expression of NRXN2 mRNA (PMID 27188386)
- [NOG protein co-treated with the compound co-treated with dorsomorphin co-treated with 4-(5-benzo(1,3)dioxol-5-yl-4-pyridin-2-yl-1H-imidazol-2-yl)benzamide] results in decreased expression of NSD2 mRNA (PMID 27188386)
- [NOG protein co-treated with the compound co-treated with dorsomorphin co-treated with 4-(5-benzo(1,3)dioxol-5-yl-4-pyridin-2-yl-1H-imidazol-2-yl)benzamide] results in decreased expression of NSL1 mRNA (PMID 27188386)
- [NOG protein co-treated with the compound co-treated with dorsomorphin co-treated with 4-(5-benzo(1,3)dioxol-5-yl-4-pyridin-2-yl-1H-imidazol-2-yl)benzamide] results in decreased expression of NT5DC2 mRNA (PMID 27188386)
- [NOG protein co-treated with the compound co-treated with dorsomorphin co-treated with 4-(5-benzo(1,3)dioxol-5-yl-4-pyridin-2-yl-1H-imidazol-2-yl)benzamide] results in decreased expression of NUCKS1 mRNA (PMID 27188386)
- [NOG protein co-treated with the compound co-treated with dorsomorphin co-treated with 4-(5-benzo(1,3)dioxol-5-yl-4-pyridin-2-yl-1H-imidazol-2-yl)benzamide] results in decreased expression of NUFIP1 mRNA (PMID 27188386)
- [NOG protein co-treated with the compound co-treated with dorsomorphin co-treated with 4-(5-benzo(1,3)dioxol-5-yl-4-pyridin-2-yl-1H-imidazol-2-yl)benzamide] results in decreased expression of NUP210 mRNA (PMID 27188386)
- [NOG protein co-treated with the compound co-treated with dorsomorphin co-treated with 4-(5-benzo(1,3)dioxol-5-yl-4-pyridin-2-yl-1H-imidazol-2-yl)benzamide] results in decreased expression of NUSAP1 mRNA (PMID 27188386)
- [NOG protein co-treated with the compound co-treated with dorsomorphin co-treated with 4-(5-benzo(1,3)dioxol-5-yl-4-pyridin-2-yl-1H-imidazol-2-yl)benzamide] results in decreased expression of NYNRIN mRNA (PMID 27188386)
- [NOG protein co-treated with the compound co-treated with dorsomorphin co-treated with 4-(5-benzo(1,3)dioxol-5-yl-4-pyridin-2-yl-1H-imidazol-2-yl)benzamide] results in decreased expression of ODAD2 mRNA (PMID 27188386)
- [NOG protein co-treated with the compound co-treated with dorsomorphin co-treated with 4-(5-benzo(1,3)dioxol-5-yl-4-pyridin-2-yl-1H-imidazol-2-yl)benzamide] results in decreased expression of ODAD4 mRNA (PMID 27188386)
- [NOG protein co-treated with the compound co-treated with dorsomorphin co-treated with 4-(5-benzo(1,3)dioxol-5-yl-4-pyridin-2-yl-1H-imidazol-2-yl)benzamide] results in decreased expression of OLA1 mRNA (PMID 27188386)
- [NOG protein co-treated with the compound co-treated with dorsomorphin co-treated with 4-(5-benzo(1,3)dioxol-5-yl-4-pyridin-2-yl-1H-imidazol-2-yl)benzamide] results in decreased expression of OLFM1 mRNA (PMID 27188386)
- [NOG protein co-treated with the compound co-treated with dorsomorphin co-treated with 4-(5-benzo(1,3)dioxol-5-yl-4-pyridin-2-yl-1H-imidazol-2-yl)benzamide] results in decreased expression of OLMALINC mRNA (PMID 27188386)
- [NOG protein co-treated with the compound co-treated with dorsomorphin co-treated with 4-(5-benzo(1,3)dioxol-5-yl-4-pyridin-2-yl-1H-imidazol-2-yl)benzamide] results in decreased expression of OPLAH mRNA (PMID 27188386)
- [NOG protein co-treated with the compound co-treated with dorsomorphin co-treated with 4-(5-benzo(1,3)dioxol-5-yl-4-pyridin-2-yl-1H-imidazol-2-yl)benzamide] results in decreased expression of ORM1 mRNA (PMID 27188386)
- [NOG protein co-treated with the compound co-treated with dorsomorphin co-treated with 4-(5-benzo(1,3)dioxol-5-yl-4-pyridin-2-yl-1H-imidazol-2-yl)benzamide] results in decreased expression of OSBPL6 mRNA (PMID 27188386)
- [NOG protein co-treated with the compound co-treated with dorsomorphin co-treated with 4-(5-benzo(1,3)dioxol-5-yl-4-pyridin-2-yl-1H-imidazol-2-yl)benzamide] results in decreased expression of OTUD1 mRNA (PMID 27188386)
- [NOG protein co-treated with the compound co-treated with dorsomorphin co-treated with 4-(5-benzo(1,3)dioxol-5-yl-4-pyridin-2-yl-1H-imidazol-2-yl)benzamide] results in decreased expression of OTX2 mRNA (PMID 27188386)
- [NOG protein co-treated with the compound co-treated with dorsomorphin co-treated with 4-(5-benzo(1,3)dioxol-5-yl-4-pyridin-2-yl-1H-imidazol-2-yl)benzamide] results in decreased expression of OVOS2P mRNA (PMID 27188386)
- [NOG protein co-treated with the compound co-treated with dorsomorphin co-treated with 4-(5-benzo(1,3)dioxol-5-yl-4-pyridin-2-yl-1H-imidazol-2-yl)benzamide] results in decreased expression of PABIR2 mRNA (PMID 27188386)
- [NOG protein co-treated with the compound co-treated with dorsomorphin co-treated with 4-(5-benzo(1,3)dioxol-5-yl-4-pyridin-2-yl-1H-imidazol-2-yl)benzamide] results in decreased expression of PADI3 mRNA (PMID 27188386)
- [NOG protein co-treated with the compound co-treated with dorsomorphin co-treated with 4-(5-benzo(1,3)dioxol-5-yl-4-pyridin-2-yl-1H-imidazol-2-yl)benzamide] results in decreased expression of PAFAH1B1 mRNA (PMID 27188386)
- [NOG protein co-treated with the compound co-treated with dorsomorphin co-treated with 4-(5-benzo(1,3)dioxol-5-yl-4-pyridin-2-yl-1H-imidazol-2-yl)benzamide] results in decreased expression of PAK1 mRNA (PMID 27188386)
- [NOG protein co-treated with the compound co-treated with dorsomorphin co-treated with 4-(5-benzo(1,3)dioxol-5-yl-4-pyridin-2-yl-1H-imidazol-2-yl)benzamide] results in decreased expression of PAK3 mRNA (PMID 27188386)
- [NOG protein co-treated with the compound co-treated with dorsomorphin co-treated with 4-(5-benzo(1,3)dioxol-5-yl-4-pyridin-2-yl-1H-imidazol-2-yl)benzamide] results in decreased expression of PAK5 mRNA (PMID 27188386)
- [NOG protein co-treated with the compound co-treated with dorsomorphin co-treated with 4-(5-benzo(1,3)dioxol-5-yl-4-pyridin-2-yl-1H-imidazol-2-yl)benzamide] results in decreased expression of PALD1 mRNA (PMID 27188386)
- [NOG protein co-treated with the compound co-treated with dorsomorphin co-treated with 4-(5-benzo(1,3)dioxol-5-yl-4-pyridin-2-yl-1H-imidazol-2-yl)benzamide] results in decreased expression of PAMR1 mRNA (PMID 27188386)
- [NOG protein co-treated with the compound co-treated with dorsomorphin co-treated with 4-(5-benzo(1,3)dioxol-5-yl-4-pyridin-2-yl-1H-imidazol-2-yl)benzamide] results in decreased expression of PAN2 mRNA (PMID 27188386)
- [NOG protein co-treated with the compound co-treated with dorsomorphin co-treated with 4-(5-benzo(1,3)dioxol-5-yl-4-pyridin-2-yl-1H-imidazol-2-yl)benzamide] results in decreased expression of PAPLN mRNA (PMID 27188386)
- [NOG protein co-treated with the compound co-treated with dorsomorphin co-treated with 4-(5-benzo(1,3)dioxol-5-yl-4-pyridin-2-yl-1H-imidazol-2-yl)benzamide] results in decreased expression of PAPOLG mRNA (PMID 27188386)
- [NOG protein co-treated with the compound co-treated with dorsomorphin co-treated with 4-(5-benzo(1,3)dioxol-5-yl-4-pyridin-2-yl-1H-imidazol-2-yl)benzamide] results in decreased expression of PAPSS2 mRNA (PMID 27188386)
- [NOG protein co-treated with the compound co-treated with dorsomorphin co-treated with 4-(5-benzo(1,3)dioxol-5-yl-4-pyridin-2-yl-1H-imidazol-2-yl)benzamide] results in decreased expression of PAQR8 mRNA (PMID 27188386)
- [NOG protein co-treated with the compound co-treated with dorsomorphin co-treated with 4-(5-benzo(1,3)dioxol-5-yl-4-pyridin-2-yl-1H-imidazol-2-yl)benzamide] results in decreased expression of PAQR9 mRNA (PMID 27188386)
- [NOG protein co-treated with the compound co-treated with dorsomorphin co-treated with 4-(5-benzo(1,3)dioxol-5-yl-4-pyridin-2-yl-1H-imidazol-2-yl)benzamide] results in decreased expression of PARP16 mRNA (PMID 27188386)
- [NOG protein co-treated with the compound co-treated with dorsomorphin co-treated with 4-(5-benzo(1,3)dioxol-5-yl-4-pyridin-2-yl-1H-imidazol-2-yl)benzamide] results in decreased expression of PASK mRNA (PMID 27188386)
- [NOG protein co-treated with the compound co-treated with dorsomorphin co-treated with 4-(5-benzo(1,3)dioxol-5-yl-4-pyridin-2-yl-1H-imidazol-2-yl)benzamide] results in decreased expression of PAX6 mRNA (PMID 27188386)
- [NOG protein co-treated with the compound co-treated with dorsomorphin co-treated with 4-(5-benzo(1,3)dioxol-5-yl-4-pyridin-2-yl-1H-imidazol-2-yl)benzamide] results in decreased expression of PAXIP1-DT mRNA (PMID 27188386)
- [NOG protein co-treated with the compound co-treated with dorsomorphin co-treated with 4-(5-benzo(1,3)dioxol-5-yl-4-pyridin-2-yl-1H-imidazol-2-yl)benzamide] results in decreased expression of PBX1 mRNA (PMID 27188386)
- [NOG protein co-treated with the compound co-treated with dorsomorphin co-treated with 4-(5-benzo(1,3)dioxol-5-yl-4-pyridin-2-yl-1H-imidazol-2-yl)benzamide] results in decreased expression of PCAT7 mRNA (PMID 27188386)
- [NOG protein co-treated with the compound co-treated with dorsomorphin co-treated with 4-(5-benzo(1,3)dioxol-5-yl-4-pyridin-2-yl-1H-imidazol-2-yl)benzamide] results in decreased expression of PCDH18 mRNA (PMID 27188386)
- [NOG protein co-treated with the compound co-treated with dorsomorphin co-treated with 4-(5-benzo(1,3)dioxol-5-yl-4-pyridin-2-yl-1H-imidazol-2-yl)benzamide] results in decreased expression of PCGF2 mRNA (PMID 27188386)
- [NOG protein co-treated with the compound co-treated with dorsomorphin co-treated with 4-(5-benzo(1,3)dioxol-5-yl-4-pyridin-2-yl-1H-imidazol-2-yl)benzamide] results in decreased expression of PCM1 mRNA (PMID 27188386)
- [NOG protein co-treated with the compound co-treated with dorsomorphin co-treated with 4-(5-benzo(1,3)dioxol-5-yl-4-pyridin-2-yl-1H-imidazol-2-yl)benzamide] results in decreased expression of PCMTD1 mRNA (PMID 27188386)
- [NOG protein co-treated with the compound co-treated with dorsomorphin co-treated with 4-(5-benzo(1,3)dioxol-5-yl-4-pyridin-2-yl-1H-imidazol-2-yl)benzamide] results in decreased expression of PCOLCE2 mRNA (PMID 27188386)
- [NOG protein co-treated with the compound co-treated with dorsomorphin co-treated with 4-(5-benzo(1,3)dioxol-5-yl-4-pyridin-2-yl-1H-imidazol-2-yl)benzamide] results in decreased expression of PCSK1 mRNA (PMID 27188386)
- [NOG protein co-treated with the compound co-treated with dorsomorphin co-treated with 4-(5-benzo(1,3)dioxol-5-yl-4-pyridin-2-yl-1H-imidazol-2-yl)benzamide] results in decreased expression of PCSK9 mRNA (PMID 27188386)
- [NOG protein co-treated with the compound co-treated with dorsomorphin co-treated with 4-(5-benzo(1,3)dioxol-5-yl-4-pyridin-2-yl-1H-imidazol-2-yl)benzamide] results in decreased expression of PCYT1B mRNA (PMID 27188386)
- [NOG protein co-treated with the compound co-treated with dorsomorphin co-treated with 4-(5-benzo(1,3)dioxol-5-yl-4-pyridin-2-yl-1H-imidazol-2-yl)benzamide] results in decreased expression of PDCD7 mRNA (PMID 27188386)
- [NOG protein co-treated with the compound co-treated with dorsomorphin co-treated with 4-(5-benzo(1,3)dioxol-5-yl-4-pyridin-2-yl-1H-imidazol-2-yl)benzamide] results in decreased expression of PDE10A mRNA (PMID 27188386)
- [NOG protein co-treated with the compound co-treated with dorsomorphin co-treated with 4-(5-benzo(1,3)dioxol-5-yl-4-pyridin-2-yl-1H-imidazol-2-yl)benzamide] results in decreased expression of PDE5A mRNA (PMID 27188386)
- [NOG protein co-treated with the compound co-treated with dorsomorphin co-treated with 4-(5-benzo(1,3)dioxol-5-yl-4-pyridin-2-yl-1H-imidazol-2-yl)benzamide] results in decreased expression of PDE6B mRNA (PMID 27188386)
- [NOG protein co-treated with the compound co-treated with dorsomorphin co-treated with 4-(5-benzo(1,3)dioxol-5-yl-4-pyridin-2-yl-1H-imidazol-2-yl)benzamide] results in decreased expression of PDE7A mRNA (PMID 27188386)
- [NOG protein co-treated with the compound co-treated with dorsomorphin co-treated with 4-(5-benzo(1,3)dioxol-5-yl-4-pyridin-2-yl-1H-imidazol-2-yl)benzamide] results in decreased expression of PDE9A mRNA (PMID 27188386)
- [NOG protein co-treated with the compound co-treated with dorsomorphin co-treated with 4-(5-benzo(1,3)dioxol-5-yl-4-pyridin-2-yl-1H-imidazol-2-yl)benzamide] results in decreased expression of PDK1 mRNA (PMID 27188386)
- [NOG protein co-treated with the compound co-treated with dorsomorphin co-treated with 4-(5-benzo(1,3)dioxol-5-yl-4-pyridin-2-yl-1H-imidazol-2-yl)benzamide] results in decreased expression of PDK3 mRNA (PMID 27188386)
- [NOG protein co-treated with the compound co-treated with dorsomorphin co-treated with 4-(5-benzo(1,3)dioxol-5-yl-4-pyridin-2-yl-1H-imidazol-2-yl)benzamide] results in decreased expression of PDS5A mRNA (PMID 27188386)
- [NOG protein co-treated with the compound co-treated with dorsomorphin co-treated with 4-(5-benzo(1,3)dioxol-5-yl-4-pyridin-2-yl-1H-imidazol-2-yl)benzamide] results in decreased expression of PER2 mRNA (PMID 27188386)
- [NOG protein co-treated with the compound co-treated with dorsomorphin co-treated with 4-(5-benzo(1,3)dioxol-5-yl-4-pyridin-2-yl-1H-imidazol-2-yl)benzamide] results in decreased expression of PER3 mRNA (PMID 27188386)
- [NOG protein co-treated with the compound co-treated with dorsomorphin co-treated with 4-(5-benzo(1,3)dioxol-5-yl-4-pyridin-2-yl-1H-imidazol-2-yl)benzamide] results in decreased expression of PEX2 mRNA (PMID 27188386)
- [NOG protein co-treated with the compound co-treated with dorsomorphin co-treated with 4-(5-benzo(1,3)dioxol-5-yl-4-pyridin-2-yl-1H-imidazol-2-yl)benzamide] results in decreased expression of PGAP1 mRNA (PMID 27188386)
- [NOG protein co-treated with the compound co-treated with dorsomorphin co-treated with 4-(5-benzo(1,3)dioxol-5-yl-4-pyridin-2-yl-1H-imidazol-2-yl)benzamide] results in decreased expression of PHTF2 mRNA (PMID 27188386)
- [NOG protein co-treated with the compound co-treated with dorsomorphin co-treated with 4-(5-benzo(1,3)dioxol-5-yl-4-pyridin-2-yl-1H-imidazol-2-yl)benzamide] results in decreased expression of PHYHIP mRNA (PMID 27188386)
- [NOG protein co-treated with the compound co-treated with dorsomorphin co-treated with 4-(5-benzo(1,3)dioxol-5-yl-4-pyridin-2-yl-1H-imidazol-2-yl)benzamide] results in decreased expression of PHYH mRNA (PMID 27188386)
- [NOG protein co-treated with the compound co-treated with dorsomorphin co-treated with 4-(5-benzo(1,3)dioxol-5-yl-4-pyridin-2-yl-1H-imidazol-2-yl)benzamide] results in decreased expression of PIERCE1 mRNA (PMID 27188386)
- [NOG protein co-treated with the compound co-treated with dorsomorphin co-treated with 4-(5-benzo(1,3)dioxol-5-yl-4-pyridin-2-yl-1H-imidazol-2-yl)benzamide] results in decreased expression of PIERCE2 mRNA (PMID 27188386)
- [NOG protein co-treated with the compound co-treated with dorsomorphin co-treated with 4-(5-benzo(1,3)dioxol-5-yl-4-pyridin-2-yl-1H-imidazol-2-yl)benzamide] results in decreased expression of PIF1 mRNA (PMID 27188386)
- [NOG protein co-treated with the compound co-treated with dorsomorphin co-treated with 4-(5-benzo(1,3)dioxol-5-yl-4-pyridin-2-yl-1H-imidazol-2-yl)benzamide] results in decreased expression of PIK3AP1 mRNA (PMID 27188386)
- [NOG protein co-treated with the compound co-treated with dorsomorphin co-treated with 4-(5-benzo(1,3)dioxol-5-yl-4-pyridin-2-yl-1H-imidazol-2-yl)benzamide] results in decreased expression of PIK3R5 mRNA (PMID 27188386)
- [NOG protein co-treated with the compound co-treated with dorsomorphin co-treated with 4-(5-benzo(1,3)dioxol-5-yl-4-pyridin-2-yl-1H-imidazol-2-yl)benzamide] results in decreased expression of PIMREG mRNA (PMID 27188386)
- [NOG protein co-treated with the compound co-treated with dorsomorphin co-treated with 4-(5-benzo(1,3)dioxol-5-yl-4-pyridin-2-yl-1H-imidazol-2-yl)benzamide] results in decreased expression of PINLYP mRNA (PMID 27188386)
- [NOG protein co-treated with the compound co-treated with dorsomorphin co-treated with 4-(5-benzo(1,3)dioxol-5-yl-4-pyridin-2-yl-1H-imidazol-2-yl)benzamide] results in decreased expression of PIP4K2A mRNA (PMID 27188386)
- [NOG protein co-treated with the compound co-treated with dorsomorphin co-treated with 4-(5-benzo(1,3)dioxol-5-yl-4-pyridin-2-yl-1H-imidazol-2-yl)benzamide] results in decreased expression of PIPOX mRNA (PMID 27188386)
- [NOG protein co-treated with the compound co-treated with dorsomorphin co-treated with 4-(5-benzo(1,3)dioxol-5-yl-4-pyridin-2-yl-1H-imidazol-2-yl)benzamide] results in decreased expression of PITPNM3 mRNA (PMID 27188386)
- [NOG protein co-treated with the compound co-treated with dorsomorphin co-treated with 4-(5-benzo(1,3)dioxol-5-yl-4-pyridin-2-yl-1H-imidazol-2-yl)benzamide] results in decreased expression of PKDCC mRNA (PMID 27188386)
- [NOG protein co-treated with the compound co-treated with dorsomorphin co-treated with 4-(5-benzo(1,3)dioxol-5-yl-4-pyridin-2-yl-1H-imidazol-2-yl)benzamide] results in decreased expression of PLAG1 mRNA (PMID 27188386)
- [NOG protein co-treated with the compound co-treated with dorsomorphin co-treated with 4-(5-benzo(1,3)dioxol-5-yl-4-pyridin-2-yl-1H-imidazol-2-yl)benzamide] results in decreased expression of PLCL2 mRNA (PMID 27188386)
- [NOG protein co-treated with the compound co-treated with dorsomorphin co-treated with 4-(5-benzo(1,3)dioxol-5-yl-4-pyridin-2-yl-1H-imidazol-2-yl)benzamide] results in decreased expression of PLEKHB1 mRNA (PMID 27188386)
- [NOG protein co-treated with the compound co-treated with dorsomorphin co-treated with 4-(5-benzo(1,3)dioxol-5-yl-4-pyridin-2-yl-1H-imidazol-2-yl)benzamide] results in decreased expression of PLEKHG4 mRNA (PMID 27188386)
- [NOG protein co-treated with the compound co-treated with dorsomorphin co-treated with 4-(5-benzo(1,3)dioxol-5-yl-4-pyridin-2-yl-1H-imidazol-2-yl)benzamide] results in decreased expression of PLEKHH2 mRNA (PMID 27188386)
- [NOG protein co-treated with the compound co-treated with dorsomorphin co-treated with 4-(5-benzo(1,3)dioxol-5-yl-4-pyridin-2-yl-1H-imidazol-2-yl)benzamide] results in decreased expression of PLEKHM3 mRNA (PMID 27188386)
- [NOG protein co-treated with the compound co-treated with dorsomorphin co-treated with 4-(5-benzo(1,3)dioxol-5-yl-4-pyridin-2-yl-1H-imidazol-2-yl)benzamide] results in decreased expression of PLLP mRNA (PMID 27188386)
- [NOG protein co-treated with the compound co-treated with dorsomorphin co-treated with 4-(5-benzo(1,3)dioxol-5-yl-4-pyridin-2-yl-1H-imidazol-2-yl)benzamide] results in decreased expression of PLP1 mRNA (PMID 27188386)
- [NOG protein co-treated with the compound co-treated with dorsomorphin co-treated with 4-(5-benzo(1,3)dioxol-5-yl-4-pyridin-2-yl-1H-imidazol-2-yl)benzamide] results in decreased expression of PLPPR4 mRNA (PMID 27188386)
- [NOG protein co-treated with the compound co-treated with dorsomorphin co-treated with 4-(5-benzo(1,3)dioxol-5-yl-4-pyridin-2-yl-1H-imidazol-2-yl)benzamide] results in decreased expression of PLXNA4 mRNA (PMID 27188386)
- [NOG protein co-treated with the compound co-treated with dorsomorphin co-treated with 4-(5-benzo(1,3)dioxol-5-yl-4-pyridin-2-yl-1H-imidazol-2-yl)benzamide] results in decreased expression of PLXNC1 mRNA (PMID 27188386)
- [NOG protein co-treated with the compound co-treated with dorsomorphin co-treated with 4-(5-benzo(1,3)dioxol-5-yl-4-pyridin-2-yl-1H-imidazol-2-yl)benzamide] results in decreased expression of PMEL mRNA (PMID 27188386)
- [NOG protein co-treated with the compound co-treated with dorsomorphin co-treated with 4-(5-benzo(1,3)dioxol-5-yl-4-pyridin-2-yl-1H-imidazol-2-yl)benzamide] results in decreased expression of PMEPA1 mRNA (PMID 27188386)
- [NOG protein co-treated with the compound co-treated with dorsomorphin co-treated with 4-(5-benzo(1,3)dioxol-5-yl-4-pyridin-2-yl-1H-imidazol-2-yl)benzamide] results in decreased expression of PMVK mRNA (PMID 27188386)
- [NOG protein co-treated with the compound co-treated with dorsomorphin co-treated with 4-(5-benzo(1,3)dioxol-5-yl-4-pyridin-2-yl-1H-imidazol-2-yl)benzamide] results in decreased expression of PNCK mRNA (PMID 27188386)
- [NOG protein co-treated with the compound co-treated with dorsomorphin co-treated with 4-(5-benzo(1,3)dioxol-5-yl-4-pyridin-2-yl-1H-imidazol-2-yl)benzamide] results in decreased expression of PNISR mRNA (PMID 27188386)
- [NOG protein co-treated with the compound co-treated with dorsomorphin co-treated with 4-(5-benzo(1,3)dioxol-5-yl-4-pyridin-2-yl-1H-imidazol-2-yl)benzamide] results in decreased expression of PNMA8A mRNA (PMID 27188386)
- [NOG protein co-treated with the compound co-treated with dorsomorphin co-treated with 4-(5-benzo(1,3)dioxol-5-yl-4-pyridin-2-yl-1H-imidazol-2-yl)benzamide] results in decreased expression of PNPLA3 mRNA (PMID 27188386)
- [NOG protein co-treated with the compound co-treated with dorsomorphin co-treated with 4-(5-benzo(1,3)dioxol-5-yl-4-pyridin-2-yl-1H-imidazol-2-yl)benzamide] results in decreased expression of PODXL2 mRNA (PMID 27188386)
- [NOG protein co-treated with the compound co-treated with dorsomorphin co-treated with 4-(5-benzo(1,3)dioxol-5-yl-4-pyridin-2-yl-1H-imidazol-2-yl)benzamide] results in decreased expression of POLD3 mRNA (PMID 27188386)
- [NOG protein co-treated with the compound co-treated with dorsomorphin co-treated with 4-(5-benzo(1,3)dioxol-5-yl-4-pyridin-2-yl-1H-imidazol-2-yl)benzamide] results in decreased expression of POLI mRNA (PMID 27188386)
- [NOG protein co-treated with the compound co-treated with dorsomorphin co-treated with 4-(5-benzo(1,3)dioxol-5-yl-4-pyridin-2-yl-1H-imidazol-2-yl)benzamide] results in decreased expression of POLR1HASP mRNA (PMID 27188386)
- [NOG protein co-treated with the compound co-treated with dorsomorphin co-treated with 4-(5-benzo(1,3)dioxol-5-yl-4-pyridin-2-yl-1H-imidazol-2-yl)benzamide] results in decreased expression of PON1 mRNA (PMID 27188386)
- [NOG protein co-treated with the compound co-treated with dorsomorphin co-treated with 4-(5-benzo(1,3)dioxol-5-yl-4-pyridin-2-yl-1H-imidazol-2-yl)benzamide] results in decreased expression of POU2F3 mRNA (PMID 27188386)
- [NOG protein co-treated with the compound co-treated with dorsomorphin co-treated with 4-(5-benzo(1,3)dioxol-5-yl-4-pyridin-2-yl-1H-imidazol-2-yl)benzamide] results in decreased expression of POU3F1 mRNA (PMID 27188386)
- [NOG protein co-treated with the compound co-treated with dorsomorphin co-treated with 4-(5-benzo(1,3)dioxol-5-yl-4-pyridin-2-yl-1H-imidazol-2-yl)benzamide] results in decreased expression of POU5F1B mRNA (PMID 27188386)
- [NOG protein co-treated with the compound co-treated with dorsomorphin co-treated with 4-(5-benzo(1,3)dioxol-5-yl-4-pyridin-2-yl-1H-imidazol-2-yl)benzamide] results in decreased expression of POU5F1P3 mRNA (PMID 27188386)
- [NOG protein co-treated with the compound co-treated with dorsomorphin co-treated with 4-(5-benzo(1,3)dioxol-5-yl-4-pyridin-2-yl-1H-imidazol-2-yl)benzamide] results in decreased expression of PPFIA3 mRNA (PMID 27188386)
- [NOG protein co-treated with the compound co-treated with dorsomorphin co-treated with 4-(5-benzo(1,3)dioxol-5-yl-4-pyridin-2-yl-1H-imidazol-2-yl)benzamide] results in decreased expression of PPFIA4 mRNA (PMID 27188386)
- [NOG protein co-treated with the compound co-treated with dorsomorphin co-treated with 4-(5-benzo(1,3)dioxol-5-yl-4-pyridin-2-yl-1H-imidazol-2-yl)benzamide] results in decreased expression of PPIG mRNA (PMID 27188386)
- [NOG protein co-treated with the compound co-treated with dorsomorphin co-treated with 4-(5-benzo(1,3)dioxol-5-yl-4-pyridin-2-yl-1H-imidazol-2-yl)benzamide] results in decreased expression of PPM1A mRNA (PMID 27188386)
- [NOG protein co-treated with the compound co-treated with dorsomorphin co-treated with 4-(5-benzo(1,3)dioxol-5-yl-4-pyridin-2-yl-1H-imidazol-2-yl)benzamide] results in decreased expression of PPM1N mRNA (PMID 27188386)
- [NOG protein co-treated with the compound co-treated with dorsomorphin co-treated with 4-(5-benzo(1,3)dioxol-5-yl-4-pyridin-2-yl-1H-imidazol-2-yl)benzamide] results in decreased expression of PPOX mRNA (PMID 27188386)
- [NOG protein co-treated with the compound co-treated with dorsomorphin co-treated with 4-(5-benzo(1,3)dioxol-5-yl-4-pyridin-2-yl-1H-imidazol-2-yl)benzamide] results in decreased expression of PPP1R16A mRNA (PMID 27188386)
- [NOG protein co-treated with the compound co-treated with dorsomorphin co-treated with 4-(5-benzo(1,3)dioxol-5-yl-4-pyridin-2-yl-1H-imidazol-2-yl)benzamide] results in decreased expression of PPP1R1A mRNA (PMID 27188386)
- [NOG protein co-treated with the compound co-treated with dorsomorphin co-treated with 4-(5-benzo(1,3)dioxol-5-yl-4-pyridin-2-yl-1H-imidazol-2-yl)benzamide] results in decreased expression of PPP1R26 mRNA (PMID 27188386)
- [NOG protein co-treated with the compound co-treated with dorsomorphin co-treated with 4-(5-benzo(1,3)dioxol-5-yl-4-pyridin-2-yl-1H-imidazol-2-yl)benzamide] results in decreased expression of PPP1R3C mRNA (PMID 27188386)
- [NOG protein co-treated with the compound co-treated with dorsomorphin co-treated with 4-(5-benzo(1,3)dioxol-5-yl-4-pyridin-2-yl-1H-imidazol-2-yl)benzamide] results in decreased expression of PPP1R3E mRNA (PMID 27188386)
- [NOG protein co-treated with the compound co-treated with dorsomorphin co-treated with 4-(5-benzo(1,3)dioxol-5-yl-4-pyridin-2-yl-1H-imidazol-2-yl)benzamide] results in decreased expression of PPP1R9A mRNA (PMID 27188386)
- [NOG protein co-treated with the compound co-treated with dorsomorphin co-treated with 4-(5-benzo(1,3)dioxol-5-yl-4-pyridin-2-yl-1H-imidazol-2-yl)benzamide] results in decreased expression of PPP2CA mRNA (PMID 27188386)
- [NOG protein co-treated with the compound co-treated with dorsomorphin co-treated with 4-(5-benzo(1,3)dioxol-5-yl-4-pyridin-2-yl-1H-imidazol-2-yl)benzamide] results in decreased expression of PPP2R2B mRNA (PMID 27188386)
- [NOG protein co-treated with the compound co-treated with dorsomorphin co-treated with 4-(5-benzo(1,3)dioxol-5-yl-4-pyridin-2-yl-1H-imidazol-2-yl)benzamide] results in decreased expression of PPP2R5E mRNA (PMID 27188386)
- [NOG protein co-treated with the compound co-treated with dorsomorphin co-treated with 4-(5-benzo(1,3)dioxol-5-yl-4-pyridin-2-yl-1H-imidazol-2-yl)benzamide] results in decreased expression of PPP4R2 mRNA (PMID 27188386)
- [NOG protein co-treated with the compound co-treated with dorsomorphin co-treated with 4-(5-benzo(1,3)dioxol-5-yl-4-pyridin-2-yl-1H-imidazol-2-yl)benzamide] results in decreased expression of PPP4R3B mRNA (PMID 27188386)
- [NOG protein co-treated with the compound co-treated with dorsomorphin co-treated with 4-(5-benzo(1,3)dioxol-5-yl-4-pyridin-2-yl-1H-imidazol-2-yl)benzamide] results in decreased expression of PRDM14 mRNA (PMID 27188386)
- [NOG protein co-treated with the compound co-treated with dorsomorphin co-treated with 4-(5-benzo(1,3)dioxol-5-yl-4-pyridin-2-yl-1H-imidazol-2-yl)benzamide] results in decreased expression of PRDM16 mRNA (PMID 27188386)
- [NOG protein co-treated with the compound co-treated with dorsomorphin co-treated with 4-(5-benzo(1,3)dioxol-5-yl-4-pyridin-2-yl-1H-imidazol-2-yl)benzamide] results in decreased expression of PREP mRNA (PMID 27188386)
- [NOG protein co-treated with the compound co-treated with dorsomorphin co-treated with 4-(5-benzo(1,3)dioxol-5-yl-4-pyridin-2-yl-1H-imidazol-2-yl)benzamide] results in decreased expression of PREX2 mRNA (PMID 27188386)
- [NOG protein co-treated with the compound co-treated with dorsomorphin co-treated with 4-(5-benzo(1,3)dioxol-5-yl-4-pyridin-2-yl-1H-imidazol-2-yl)benzamide] results in decreased expression of PRIM2 mRNA (PMID 27188386)
- [NOG protein co-treated with the compound co-treated with dorsomorphin co-treated with 4-(5-benzo(1,3)dioxol-5-yl-4-pyridin-2-yl-1H-imidazol-2-yl)benzamide] results in decreased expression of PRIMA1 mRNA (PMID 27188386)
- [NOG protein co-treated with the compound co-treated with dorsomorphin co-treated with 4-(5-benzo(1,3)dioxol-5-yl-4-pyridin-2-yl-1H-imidazol-2-yl)benzamide] results in decreased expression of PRKAA2 mRNA (PMID 27188386)
- [NOG protein co-treated with the compound co-treated with dorsomorphin co-treated with 4-(5-benzo(1,3)dioxol-5-yl-4-pyridin-2-yl-1H-imidazol-2-yl)benzamide] results in decreased expression of PRKACB mRNA (PMID 27188386)
- [NOG protein co-treated with the compound co-treated with dorsomorphin co-treated with 4-(5-benzo(1,3)dioxol-5-yl-4-pyridin-2-yl-1H-imidazol-2-yl)benzamide] results in decreased expression of PRKAG2-AS1 mRNA (PMID 27188386)
- [NOG protein co-treated with the compound co-treated with dorsomorphin co-treated with 4-(5-benzo(1,3)dioxol-5-yl-4-pyridin-2-yl-1H-imidazol-2-yl)benzamide] results in decreased expression of PRKCB mRNA (PMID 27188386)
- [NOG protein co-treated with the compound co-treated with dorsomorphin co-treated with 4-(5-benzo(1,3)dioxol-5-yl-4-pyridin-2-yl-1H-imidazol-2-yl)benzamide] results in decreased expression of PRKG1 mRNA (PMID 27188386)

Compound: Phenylmercuric Acetate (MeSH D010662)
